Curated chemical-gene interactions, Comparative Toxicogenomics Database
Organism: Mus musculus

The compound results in increased expression of mRNA:
- Bco2 (PMID 21106934)

Interactions in context:
- [BCO2 gene mutant form results in decreased metabolism of the compound] which results in increased expression of HIF1A protein (PMID 21106934)
- [BCO2 gene mutant form results in decreased metabolism of the compound] which results in increased expression of MAPK1 protein modified form (PMID 21106934)
- [BCO2 gene mutant form results in decreased metabolism of the compound] which results in increased expression of MAPK3 protein modified form (PMID 21106934)
- BCO2 protein affects the metabolism of the compound (PMID 21106934)
- [BCO2 protein affects the metabolism of the compound] which results in increased abundance of the compound metabolite (PMID 21106934)
- BCO2 protein results in increased metabolism of the compound (PMID 21106934)
- [BCO2 protein results in increased metabolism of the compound] which results in increased chemical synthesis of apocarotenal metabolite (PMID 21106934)

Compound: Zeaxanthins (MeSH D065146)
